Enzyme: Transferred to 5.6.1.7
EC 3.6.4.9
Class: Hydrolases > Acting on acid anhydrides > Acting on acid anhydrides to facilitate cellular and subcellular movement

Comment
  Transferred entry: chaperonin ATPase. Now EC 5.6.1.7, chaperonin ATPase

History
  EC 3.6.4.9 created 2000, deleted 2018
